Organism: Homo sapiens

Steps (the source gives no order; links and order are inferred where one step's product is used by another):

(1) Gene expression
Product: alpha6 Integrin (ITGA6)
Activated by: IL1 alpha (IL1A)
Evidence (PubMed): 16504015
Leads to: step 3

(2) Gene expression
Product: alpha6 Integrin (ITGA6)
Activated by: RXRs/RXRs/DNA/9cRA
Where:
  RXRs/RXRs/DNA/9cRA = complex of 2 RXRs, DNA (RNA), 9cRA
  RXRs = any of Rxr beta short (RXRB), Rxr gamma (RXRG), Rxr beta long (RXRB), RXR alpha (RXRA)
Evidence (PubMed): 8609714, 8738575
Leads to: step 3

(3) Complex assembly
Reaction: beta4 integrin (ITGB4) + beta1 integrin (ITGB1) + alpha6 Integrin (ITGA6) -> alpha6/beta4 Integrin + alpha6/beta1 Integrin
Where:
  alpha6/beta4 Integrin = complex of alpha6 Integrin (ITGA6), beta4 integrin (ITGB4)
  alpha6/beta1 Integrin = complex of beta1 integrin (ITGB1), alpha6 Integrin (ITGA6)
Leads to: step 24, step 25, step 22, step 4, step 7, step 26, step 27, proteasomal ubiquitin-dependent protein catabolic process

(4)
Reaction: alpha6/beta4 Integrin -> alpha6/beta4 Integrin {active, form 1}
Activated by: the process Ligand binding
Where:
  alpha6/beta4 Integrin {active, form 1} = complex of alpha6 Integrin (ITGA6), beta4 integrin (ITGB4) {O4'-phospho-L-tyrosine at 1422, O4'-phospho-L-tyrosine at 1440}
Evidence (PubMed): 7556090
Leads to: step 5

(5) Complex assembly
Reaction: SHC (SHC1) [cytoplasm] + alpha6/beta4 Integrin {active, form 1} -> alpha6/beta4 Integrin/SHC {active, form 2}
Where:
  alpha6/beta4 Integrin/SHC {active, form 2} = complex of alpha6 Integrin (ITGA6), beta4 integrin (ITGB4), SHC (SHC1) {O4'-phospho-L-tyrosine}
Evidence (PubMed): 7556090, 11044453
Leads to: step 6

(6) Complex assembly
Reaction: Grb2 [cytoplasm] + alpha6/beta4 Integrin/SHC {active, form 2} -> alpha6/beta4 Integrin/SHC/GRB2 {active}
Where:
  alpha6/beta4 Integrin/SHC/GRB2 {active} = complex of SHC (SHC1) {O4'-phospho-L-tyrosine at 349, O4'-phospho-L-tyrosine at 350, O4'-phospho-L-tyrosine at 427}, alpha6/beta4 Integrin {active}, Grb2
Evidence (PubMed): 7556090
Leads to: positive regulation of Ras protein signal transduction

(7) Complex assembly
Reaction: alpha6/beta4 Integrin + Laminin -> alpha6/beta4 Integrin/Laminin {form 1} [hemidesmosome]
Where:
  Laminin = complex of Laminin Gamma (LAMC2), Laminin Beta (LAMB1), Laminin Alpha (LAMA1)
  alpha6/beta4 Integrin/Laminin {form 1} = complex of Laminin Gamma (LAMC2), alpha6 Integrin (ITGA6), Laminin Beta (LAMB1), beta4 integrin (ITGB4), Laminin Alpha (LAMA1)
Evidence (PubMed): 1883873, 1959558, 1757471
Leads to: step 11, step 12, step 13, step 9, step 16, step 14, step 8, step 17, step 18, step 20, step 21

(8) Complex assembly
Reaction: alpha6/beta4 Integrin/Laminin {form 1} [hemidesmosome] -> erbB3
Evidence (PubMed): 17308105
Leads to: step 9

(9) Transport with reaction
Reaction: Akt1 [cytoplasm] -> Akt1 {active, O-phospho-L-threonine at 308, O-phospho-L-serine at 473} [plasma membrane]
Catalysed by: erbB3 | alpha6/beta4 Integrin/Laminin {form 1} [hemidesmosome]
Evidence (PubMed): 17308105
Leads to: step 10, apoptosis

(10) Complex assembly
Reaction: MSP (MST1) + 14-3-3 family + Ron (MST1R) -> Ron/MSP/14-3-3 family
Catalysed by: Akt1 {active, O-phospho-L-threonine at 308, O-phospho-L-serine at 473} [plasma membrane]
Where:
  14-3-3 family = any of YWHAH, YWHAZ, YWHAQ, YWHAS (SFN), 14-3-3 E (YWHAE), YWHAG, YWHAB
  Ron/MSP/14-3-3 family = complex of MSP (MST1), Ron (MST1R) {O-phospho-L-serine at 1394}, 14-3-3 family
Evidence (PubMed): 12919677

(11)
Reaction: alpha6/beta4 Integrin/Laminin {form 1} [hemidesmosome] -> alpha6/beta4 Integrin/Laminin {form 2} [lamellipodium]
Catalysed by: PKC alpha (PRKCA) {active} | EGF/EGFR {active}
Activated by: the process cell adhesion
Where:
  alpha6/beta4 Integrin/Laminin {form 2} = complex of Laminin Gamma (LAMC2), alpha6 Integrin (ITGA6), beta4 integrin (ITGB4) {O4'-phospho-L-tyrosine, O-phospho-L-serine}, Laminin Beta (LAMB1), Laminin Alpha (LAMA1)
  EGF/EGFR {active} = complex of EGF, EGFR {O4'-phospho-L-tyrosine at 992, O4'-phospho-L-tyrosine at 1045, O4'-phospho-L-tyrosine at 1068, O4'-phospho-L-tyrosine at 1086, O4'-phospho-L-tyrosine at 1148, O4'-phospho-L-tyrosine at 1173}
Evidence (PubMed): 8698818, 10477766
Leads to: cell migration

(12)
Reaction: alpha6/beta4 Integrin/Laminin {form 1} -> alpha6/beta4 (cleaved) Integrin/Laminin
Takes place in: hemidesmosome
Catalysed by: Caspase 3 (cleaved) (CASP3) {active}
Activated by: the process apoptosis
Where:
  alpha6/beta4 (cleaved) Integrin/Laminin = complex of beta4 Integrin (cleaved) (ITGB4), Laminin Gamma (LAMC2), alpha6 Integrin (ITGA6), Laminin Beta (LAMB1), Laminin Alpha (LAMA1)
Evidence (PubMed): 17178732
Leads to: apoptosis, degradation

(13)
Reaction: PI3K {form 2} -> PI3K {active, form 1}
Takes place in: plasma membrane
Catalysed by: alpha6/beta4 Integrin/Laminin {form 1} [hemidesmosome]
Where:
  PI3K {form 2} = complex of P110-alpha (PIK3CA), PIK3R1
  PI3K {active, form 1} = complex of P110-alpha (PIK3CA), PIK3R1
Evidence (PubMed): 9428518, 16339173
Leads to: step 14, step 15

(14) Complex assembly
Reaction: alpha6/beta4 Integrin/Laminin {form 1} [hemidesmosome] + PI3K {active, form 1} [plasma membrane] -> E-cadherin (CDH1) [cytoskeleton]
Evidence (PubMed): 16339173

(15)
Reaction: Rac1b/GDP {inactive} -> Rac1b/GTP {active}
Catalysed by: PI3K {active, form 1} [plasma membrane]
Where:
  Rac1b/GDP {inactive} = complex of Rac1b, GDP
  Rac1b/GTP {active} = complex of Rac1b, GTP
Evidence (PubMed): 16339173

(16) Complex assembly
Reaction: COL17A1 + alpha6/beta4 Integrin/Laminin {form 1} [hemidesmosome] -> alpha6/beta4 Integrin/Laminin/COL17A1 [hemidesmosome]
Where:
  alpha6/beta4 Integrin/Laminin/COL17A1 = complex of Laminin Gamma (LAMC2), alpha6 Integrin/COL17A1, Laminin Beta (LAMB1), beta4 integrin (ITGB4), Laminin Alpha (LAMA1)
Evidence (PubMed): 9856810
Leads to: hemidesmosome assembly

(17)
Reaction: alpha6/beta4 Integrin/Laminin {form 1} -> alpha6/beta4 (cleaved) Integrin/Laminin
Takes place in: hemidesmosome
Catalysed by: Caspase 7 (cleaved) (CASP7) {active}
Activated by: the process apoptosis
Where:
  Caspase 7 (cleaved) (CASP7) {active} = any of Caspase 7 p20 (CASP7) {active}, Caspase 7 p11 (CASP7) {active}
Evidence (PubMed): 17178732
Leads to: apoptosis, degradation

(18)
Reaction: alpha6/beta4 Integrin/Laminin {form 1} [hemidesmosome] -> alpha6/beta4 Integrin/Laminin {form 3}
Activated by: the process Ligand binding
Where:
  alpha6/beta4 Integrin/Laminin {form 3} = complex of Laminin Gamma (LAMC2), alpha6 Integrin (ITGA6), Laminin Beta (LAMB1), beta4 integrin (ITGB4) {O4'-phospho-L-tyrosine at 1422, O4'-phospho-L-tyrosine at 1440}, Laminin Alpha (LAMA1)
Evidence (PubMed): 7556090
Leads to: step 19

(19) Complex assembly
Reaction: SHC (SHC1) [cytoplasm] + alpha6/beta4 Integrin/Laminin {form 3} -> alpha6/beta4 Integrin/SHC {active, form 1}
Where:
  alpha6/beta4 Integrin/SHC {active, form 1} = complex of alpha6/beta4 Integrin {active}, SHC (SHC1) {O4'-phospho-L-tyrosine}
Evidence (PubMed): 7556090

(20) Complex assembly
Reaction: alpha6/beta4 Integrin/Laminin {form 1} [hemidesmosome] + PMP-22 (PMP22) -> alpha6/beta4 Integrin/Laminin/PMP-22 [hemidesmosome]
Where:
  alpha6/beta4 Integrin/Laminin/PMP-22 = complex of Laminin Gamma (LAMC2), PMP-22 (PMP22), alpha6 Integrin (ITGA6), Laminin Beta (LAMB1), Laminin Alpha (LAMA1), beta4 integrin (ITGB4)
Evidence (PubMed): 16436605
Leads to: myelination in the peripheral nervous system

(21) Complex assembly
Reaction: alpha6/beta4 Integrin/Laminin {form 1} [hemidesmosome] + 14-3-3 family -> alpha6/beta4 Integrin/Laminin/14-3-3 [hemidesmosome]
Catalysed by: PKC alpha (PRKCA) {active}
Where:
  alpha6/beta4 Integrin/Laminin/14-3-3 = complex of Laminin Gamma (LAMC2), alpha6 Integrin (ITGA6), beta4 integrin (ITGB4) {O-phospho-L-serine}, Laminin Beta (LAMB1), Laminin Alpha (LAMA1), 14-3-3 family
Evidence (PubMed): 12919677

(22) Complex assembly
Reaction: alpha6/beta4 Integrin + MET -> alpha6/beta4 Integrin/Met
Where:
  alpha6/beta4 Integrin/Met = complex of alpha6 Integrin (ITGA6), beta4 Integrin/Met
Evidence (PubMed): 11733063
Leads to: step 23

(23) Complex assembly
Reaction: SHC (SHC1) [cytoplasm] + alpha6/beta4 Integrin/Met + PI3K {form 2} [plasma membrane] -> alpha6/beta4 Integrin/Met /SHC/PI3K
Where:
  alpha6/beta4 Integrin/Met /SHC/PI3K = complex of PIK3R1, alpha6 Integrin (ITGA6), SHC (SHC1), P110-alpha (PIK3CA), beta4 Integrin/Met
Evidence (PubMed): 11733063
Leads to: Tumor Cell Invasion

(24)
Reaction: p70S6K (RPS6KB1) -> p70S6K (RPS6KB1) {active}
Takes place in: cytoplasm
Catalysed by: alpha6/beta1 Integrin
Evidence (PubMed): 9488728

(25)
Reaction: HRAS/GDP {inactive} -> HRAS/GTP {active}
Catalysed by: erbB2 | EGF/EGFR {active} | alpha6/beta4 Integrin
Activated by: the process cell adhesion
Where:
  HRAS/GDP {inactive} = complex of GDP, HRAS
  HRAS/GTP {active} = complex of HRAS, GTP
Evidence (PubMed): 16510594, 12865436

(26) Complex assembly
Reaction: Laminin + alpha6/beta1 Integrin -> alpha6/beta1 Integrin/Laminin
Where:
  alpha6/beta1 Integrin/Laminin = complex of beta1 integrin (ITGB1), Laminin Gamma (LAMC2), alpha6 Integrin (ITGA6), Laminin Beta (LAMB1), Laminin Alpha (LAMA1)
Evidence (PubMed): 11098055, 1533398, 8143784, 1959558

(27) Complex assembly
Reaction: CD9 + alpha6/beta1 Integrin -> alpha6/beta1 Integrin/CD9
Activated by: the process Granulosa Cell
Where:
  alpha6/beta1 Integrin/CD9 = complex of beta1 integrin (ITGB1), CD9, alpha6 Integrin (ITGA6)
Evidence (PubMed): 10321801, 10694273

Genes (46): AKT1, CASP3, CASP7, CD9, CDH1, COL17A1, EGF, EGFR, ERBB2, ERBB3, GRB2, HRAS, IL1A, ITGA6, ITGB1, ITGB4, LAMA1, LAMA2, LAMA3, LAMA4, LAMA5, LAMB1, LAMB2, LAMB3, LAMC1, LAMC2, MET, MST1, MST1R, PIK3CA, PIK3R1, PMP22, PRKCA, RAC1, RPS6KB1, RXRA, RXRB, RXRG, SFN, SHC1, YWHAB, YWHAE, YWHAG, YWHAH, YWHAQ, YWHAZ

Pathway: a6b1 and a6b4 Integrin signaling
NCI-Nature Pathway Interaction Database a6b1_a6b4_integrin_pathway

Outcomes:
- apoptosis: activated by: alpha6/beta4 (cleaved) Integrin/Laminin
- Tumor Cell Invasion: activated by: alpha6/beta4 Integrin/Met /SHC/PI3K
- proteasomal ubiquitin-dependent protein catabolic process: activated by: alpha6/beta1 Integrin
- hemidesmosome assembly: activated by: alpha6/beta4 Integrin/Laminin/COL17A1
- positive regulation of Ras protein signal transduction: activated by: alpha6/beta4 Integrin/SHC/GRB2 {active}
- myelination in the peripheral nervous system: activated by: alpha6/beta4 Integrin/Laminin/PMP-22
- degradation: activated by: alpha6/beta4 (cleaved) Integrin/Laminin
- cell migration: activated by: alpha6/beta4 Integrin/Laminin {form 2}